Relations of Homo sapiens RASSF8 in Comparative Toxicogenomics Database, through Pathway Commons
This database curates links between chemicals and genes. Its gene-to-gene pairs are inferred by rule, often only because both genes are linked to the same chemical, so the cited papers may not show a direct effect.

RASSF8 has its state changed by AQP7 [PMID 11972053, 32406909]; AQP9 [PMID 11972053, 19341753, 32406909]; AS3MT [PMID 28537708, 32406909]; CTSL [PMID 23968587, 32406909]; GSTO1 [PMID 16930657, 32406909]; PNP [PMID 12928150, 19248796, 32406909]; SLCO1B1 [PMID 16479312, 32406909].
RASSF8 is affected by (-)-epigallocatechin 3-gallate [PMID 22079256]; 17beta-estradiol [PMID 22574217]; Arsenic Trioxide [PMID 15761015]; FR900359 [PMID 37730182]; aflatoxin B1 [PMID 27153756]; aristolochic acid A [PMID 33212167]; arsenite(3-) [PMID 32406909]; benzo[a]pyrene [PMID 27901495]; benzo[a]pyrene diol epoxide I [PMID 19150397]; bisphenol A [PMID 32145629, 36232920]; cisplatin [PMID 27392435]; copper(II) sulfate [PMID 19549813]; coumarin [PMID 35688186]; cyclosporin A [PMID 25562108]; dicrotophos [PMID 28302478]; geldanamycin [PMID 26705709]; paracetamol [PMID 21420995, 29067470, 33387578]; potassium chromate [PMID 22079256]; sodium arsenite [PMID 34032870]; thimerosal [PMID 27188386]; trichostatin A [PMID 24935251, 26272509]; valproic acid [PMID 23179753, 29154799]; vorinostat [PMID 27188386].
RASSF8 is in a complex with G3BP1.